# Copper sulfate
KEGG compound C18713
Also called: Copper(II) sulfate

Properties
* Formula: CuSO4
* Exact mass: 158.8813
* Mol weight: 159.61

Classification
* Pesticides > Pesticides > Fungicides > Copper fungicides

Cross-references
* CAS: 7758-98-7
* PubChem: 124489387
